Reaction: a phosphate monoester + H2O = an alcohol + phosphate
Not balanced or not checked.
Compounds:
- a phosphate monoester (MNXM726553; chebi:67140), H3O4P*, charge -2, SMILES [H][*]([H])([H])OP(=O)([O-])[O-]
- H2O (WATER; mnx:WATER), H2O, charge 0, SMILES [H]O[H]
- an alcohol (named as in the source reaction)
- phosphate (MNXM9; chebi:43474), HO4P, charge -2, SMILES [H]OP(=O)([O-])[O-]

The same reaction in each source database:
- Rhea: a phosphate monoester + H2O = an alcohol + phosphate

Names: alkaline phosphatase; acid phosphatase
EC numbers: 3.1.3.1 (alkaline phosphatase); 3.1.3.2 (acid phosphatase)
Source identifiers: Rhea 15017
MetaNetX MNXR165698
